HSPA5 (heat shock protein family A (Hsp70) member 5)
Homo sapiens, PhosphoSitePlus regulatory sites

Protein type: Chaperone; Heat shock protein; KINASE
UniProt: P11021

Modified sites with a known effect (14):
- T69 phosphorylation: TPSYVAFtPEGERLI | domain HSP70 | function: protein stabilization; molecular association, regulation | process: carcinogenesis, induced; cell growth, induced; apoptosis, inhibited | protein binding: TRIM21 (disrupted) | note: inhibits ubiquitination | PMID 36042349
- K118 acetylation: DIKFLPFkVVEKKTK | domain HSP70 | function: molecular association, regulation; phosphorylation | process: apoptosis, induced; signaling pathway regulation | protein binding: PERK (disrupted) | note: induces phosphorylation of elf2a and activation of eIf2a-ATF4-CHOP pathway | PMID 20371724
- K122 acetylation: LPFKVVEkKTKPYIQ | domain HSP70 | function: molecular association, regulation; phosphorylation | process: apoptosis, induced; signaling pathway regulation | protein binding: PERK (disrupted) | note: induces phosphorylation of elf2a and activation of eIf2a-ATF4-CHOP pathway | PMID 20371724
- K123 acetylation: PFKVVEKkTKPYIQV | domain HSP70 | function: molecular association, regulation; phosphorylation | process: apoptosis, induced; signaling pathway regulation | protein binding: PERK (disrupted) | note: induces phosphorylation of elf2a and activation of eIf2a-ATF4-CHOP pathway | PMID 20371724
- K125 acetylation: KVVEKKTkPYIQVDI | domain HSP70 | function: molecular association, regulation; phosphorylation | process: apoptosis, induced; signaling pathway regulation | protein binding: PERK (disrupted) | note: induces phosphorylation of elf2a and activation of eIf2a-ATF4-CHOP pathway | PMID 20371724
- K138 acetylation: DIGGGQTkTFAPEEI | domain HSP70 | function: molecular association, regulation; phosphorylation | process: apoptosis, induced; signaling pathway regulation | protein binding: PERK (disrupted) | note: induces phosphorylation of elf2a and activation of eIf2a-ATF4-CHOP pathway | PMID 20371724
- K152 acetylation: ISAMVLTkMKETAEA | domain HSP70 | function: molecular association, regulation; phosphorylation | process: apoptosis, induced; signaling pathway regulation | protein binding: PERK (disrupted) | note: induces phosphorylation of elf2a and activation of eIf2a-ATF4-CHOP pathway | PMID 20371724
- K154 acetylation: AMVLTKMkETAEAYL | domain HSP70 | function: molecular association, regulation; phosphorylation | process: apoptosis, induced; signaling pathway regulation | protein binding: PERK (disrupted) | note: induces phosphorylation of elf2a and activation of eIf2a-ATF4-CHOP pathway | PMID 20371724
- K352 acetylation: VLEDSDLkKSDIDEI | domain HSP70 | function: molecular association, regulation; phosphorylation | process: apoptosis, induced; signaling pathway regulation | protein binding: PERK (disrupted) | note: induces phosphorylation of elf2a and activation of eIf2a-ATF4-CHOP pathway | PMID 20371724
- K353 acetylation: LEDSDLKkSDIDEIV | domain HSP70 | function: molecular association, regulation; phosphorylation | process: apoptosis, induced; signaling pathway regulation | protein binding: PERK (disrupted) | note: ferroptosis cell death; induces phosphorylation of elf2a and activation of eIf2a-ATF4-CHOP pathway | PMID 20371724; 37696842
- K376 acetylation: PKIQQLVkEFFNGKE | domain HSP70 | function: molecular association, regulation; phosphorylation | process: apoptosis, induced; signaling pathway regulation | protein binding: PERK (disrupted) | note: induces phosphorylation of elf2a and activation of eIf2a-ATF4-CHOP pathway | PMID 20371724
- K585 acetylation: DKEKLGGkLSSEDKE | domain HSP70 | function: molecular association, regulation | protein binding: PERK (disrupted) | note: participates verinostat-induced cytotoxicity leading to its antitumor activity | PMID 20072656
- K585 trimethylation: DKEKLGGkLSSEDKE | domain HSP70 | function: protein degradation | note: METTL21A-dependent tri-methylated GRP78 is degraded,  while ERS leads to biosynthesis of non-trimethylated GRP78. | PMID 28912266
- K633 acetylation: IVQPIISkLYGSAGP | domain HSP70 | function: molecular association, regulation; phosphorylation | process: apoptosis, induced; signaling pathway regulation | protein binding: PERK (disrupted) | note: induces phosphorylation of elf2a and activation of eIf2a-ATF4-CHOP pathway | PMID 20371724
